superpathway of ergosterol biosynthesis II

Organisms with evidence: Croton stellatopilosus, Bacillus subtilis subsp. subtilis str. 168, Escherichia coli str. K-12 substr. MG1655, Arabidopsis thaliana, Brucella abortus, Plasmodium falciparum HB3, Solanum lycopersicum, Saccharomyces cerevisiae, Homo sapiens, Saccharolobus shibatae, Halobacterium salinarum NRC-1, Methanocaldococcus jannaschii, Hevea brasiliensis, Penicillium aethiopicum, Methanothermobacter marburgensis str. Marburg, Mentha x piperita, Capsicum annuum, Artemisia annua, Ips pini, Clarkia breweri, Aspergillus stellatus, Ginkgo biloba, Mycobacterium tuberculosis H37Rv, Diaporthe amygdali, Panax ginseng, Botryococcus braunii BOT22, Rhodopseudomonas palustris BisB5, Panax notoginseng, Methylococcus capsulatus, Avena strigosa, Adiantum capillus-veneris, Oryza sativa Japonica Group, Kandelia candel, Rhizophora stylosa, Prototheca wickerhamii, Chlamydomonas reinhardtii
Source: MetaCyc
The source copy stores no step order; order and directions below are inferred from shared metabolites.

Steps:
1. H+ + pyruvate + D-glyceraldehyde 3-phosphate => 1-deoxy-D-xylulose 5-phosphate + CO2 (EC 2.2.1.7; DXS-RXN)
   enzyme: 1-deoxy-D-xylulose-5-phosphate synthase [Croton stellatopilosus], encoded by dxs (A7BKB8)
   enzyme: 1-deoxyxylulose-5-phosphate synthase [Bacillus subtilis], encoded by dxs (BSU24270)
   enzyme: 1-deoxy-D-xylulose-5-phosphate synthase [Escherichia coli], encoded by dxs (b0420); cofactors: thiamine diphosphate; inhibited by fluoropyruvate (competitive), methyl-acetylphosphonate (competitive); located in cytosol
   enzyme: 1-deoxy-D-xylulose 5-phosphate synthase [Arabidopsis thaliana], encoded by CLA1 (At4g15560)
2. 1-deoxy-D-xylulose 5-phosphate + NADPH + H+ <=> 2-C-methyl-D-erythritol 4-phosphate + NADP+ (EC 1.1.1.267; DXPREDISOM-RXN)
   enzyme: 1-deoxy-D-ribulose 5-phosphate reductoisomerase [Brucella abortus], encoded by DRL (Q2YIM3)
   enzyme: 1-deoxy-D-xylulose 5-phosphate reductoisomerase [Plasmodium falciparum HB3], encoded by DXR (O96693); cofactors: Mg2+, Mn2+; inhibited by fosmidomycin, FR-900098
   enzyme: 1-deoxy-D-xylulose 5-phosphate reductoisomerase [Escherichia coli], encoded by dxr (b0173); cofactors: NADPH, Mn2+; inhibited by fosmidomycin; located in cytosol
   enzyme: 1-deoxy-D-xylulose 5-phosphate reductoisomerase [Arabidopsis thaliana], encoded by DXR (At5g62790); inhibited by fosmidomycin; located in chloroplast
   enzyme: 1-deoxy-D-xylulose 5-phosphate reductoisomerase [Croton stellatopilosus], encoded by MEPS (A4L795)
3. H+ + 2-C-methyl-D-erythritol 4-phosphate + CTP => 4-(cytidine 5'-diphospho)-2-C-methyl-D-erythritol + diphosphate (EC 2.7.7.60; 2.7.7.60-RXN)
   enzyme: 2-C-methyl-D-erythritol 4-phosphate cytidylyltransferase [Escherichia coli], encoded by ispD (b2747); cofactors: Mg2+; located in cytosol
   enzyme: 4-diphosphocytidyl-2C-methyl-D-erythritol synthase [Arabidopsis thaliana], encoded by MCT (At2g02500); activated by Ni2+, Ca2+, Co2+, Mn2+, Mg2+
4. 4-(cytidine 5'-diphospho)-2-C-methyl-D-erythritol + ATP => H+ + 2-phospho-4-(cytidine 5'-diphospho)-2-C-methyl-D-erythritol + ADP (EC 2.7.1.148; 2.7.1.148-RXN)
   enzyme: 4-diphosphocytidyl-2-C-methyl-D-erythritol kinase [Solanum lycopersicum], encoded by YchB (P93841); activated by Mg2+
   enzyme: 4-(cytidine 5'-diphospho)-2-C-methyl-D-erythritol kinase [Escherichia coli], encoded by ispE (b1208); cofactors: Mg2+; located in cytosol
5. 2-phospho-4-(cytidine 5'-diphospho)-2-C-methyl-D-erythritol => 2-C-methyl-D-erythritol-2,4-cyclodiphosphate + CMP (EC 4.6.1.12; RXN0-302)
   enzyme: 2C-methyl-D-erythritol 2,4-cyclodiphosphate synthase [Arabidopsis thaliana], encoded by IspF (At1g63970)
   enzyme: 2-C-methyl-D-erythritol 2,4-cyclodiphosphate synthase [Escherichia coli], encoded by ispF (b2746); cofactors: Mn2+; located in cytosol
6. 2-C-methyl-D-erythritol-2,4-cyclodiphosphate + a reduced flavodoxin => (E)-4-hydroxy-3-methylbut-2-en-1-yl diphosphate + an oxidized flavodoxin + H2O + H+ (EC 1.17.7.3; RXN-15878)
   enzyme: 1-hydroxy-2-methyl-2-(E)-butenyl 4-diphosphate synthase [Escherichia coli], encoded by ispG (b2515); cofactors: a [4Fe-4S] iron-sulfur cluster, Mn2+; located in cytosol
7. (E)-4-hydroxy-3-methylbut-2-en-1-yl diphosphate + 2 reduced ferredoxin [iron-sulfur] cluster + 2 H+ => prenyl diphosphate + 2 oxidized ferredoxin [iron-sulfur] cluster + H2O (EC 1.17.7.4; RXN0-884)
   enzyme: dimethylallyl-diphosphate:NAD(P)+ oxidoreductase [Escherichia coli], encoded by ispH (b0029); cofactors: FAD, Co2+; activated by pamidronate; inhibited by EDTA; located in cytosol
   enzyme: dimethylallyl-diphosphate:NAD(P)+ oxidoreductase [Arabidopsis thaliana], encoded by IspH (At4g34350); located in plastid stroma
8. prenyl diphosphate <=> isopentenyl diphosphate (EC 5.3.3.2; IPPISOM-RXN)
   enzyme: IPP isomerase [Saccharomyces cerevisiae], encoded by IDI1 (YPL117C); located in cytoplasm
   enzyme: isopentenyl diphosphate isomerase [Arabidopsis thaliana], encoded by IPP2 (At3g02780), IPP1 (At5g16440)
   enzyme: isopentenyl-diphosphate delta-isomerase [Homo sapiens], encoded by IDI1 (Q13907); activated by Mg2+ (allosteric); located in peroxisome
   enzyme: isopentenyl-diphosphate Δ-isomerase [Escherichia coli], encoded by idi (b2889); cofactors: Zn2+, Mg2+; inhibited by bromohydrin of isopentenyl pyrophosphate, iodoacetamide; located in cytosol
   enzyme: isopentenyl-diphosphate delta-isomerase [Homo sapiens], encoded by IDI2 (Q9BXS1); located in peroxisome
   enzyme: isopentenyl-diphosphate δ-isomerase [Sulfolobus shibatae], encoded by fni (J5U23_00185); cofactors: Mg2+, FMN
   enzyme: isopentenyl pyrophosphate isomerase, gene not recorded
   enzyme: IPP isomerase [Halobacterium sp. NRC-1], encoded by idiA (A0A4D6GUU4)
   enzyme: IPP isomerase [Methanocaldococcus jannaschii], encoded by fni (MJ0862)
9. (E)-4-hydroxy-3-methylbut-2-en-1-yl diphosphate + 2 reduced ferredoxin [iron-sulfur] cluster + 2 H+ => isopentenyl diphosphate + 2 oxidized ferredoxin [iron-sulfur] cluster + H2O (EC 1.17.7.4; ISPH2-RXN)
   enzyme: isopentenyl-diphosphate:NAD(P)+ oxidoreductase [Arabidopsis thaliana], encoded by IspH (At4g34350); located in plastid stroma
   enzyme: isopentenyl-diphosphate:NAD(P)+ oxidoreductase [Escherichia coli], encoded by ispH (b0029); cofactors: FAD, Co2+; located in cytosol
   follows step 6
10. prenyl diphosphate + isopentenyl diphosphate => geranyl diphosphate + diphosphate (EC 2.5.1.1; GPPSYN-RXN)
   enzyme: dimethylallyltransferase [Saccharomyces cerevisiae], encoded by FPP1 (YJL167W); located in cytoplasm
   enzyme: dimethylallyltransferase [Homo sapiens], encoded by FDPS (P14324); cofactors: Mg2+
   enzyme: geranyl pyrophosphate synthase [Hevea brasiliensis], encoded by hbgg (Q94ID7)
   enzyme: geranyl diphosphate synthase [Penicillium aethiopicum], encoded by VrtD (D7PHZ5)
   enzyme: geranylpyrophosphate synthase [Arabidopsis thaliana], encoded by GPPS (At2g34630); located in chloroplast
   enzyme: dimethylallyltranstransferase [Methanothermobacter marburgensis], encoded by idsA (MTBMA_c05390); activated by Mn2+ (allosteric), Mg2+ (allosteric)
   enzyme: geranyl pyrophosphate synthase [Mentha x piperita], encoded by GPPS-lsu (Q9SBR3) + GPPS-ssu (Q9SBR4); inhibited by zoledronate (competitive), pamidronate, minodronate (competitive), alendronate, herbicide 14A, risedronate
   enzyme: geranyl diphosphate synthase, gene not recorded (protein GPPS.SSU + GPPS.LSU)
   enzyme: geranyl diphosphate synthase, gene not recorded (protein stellata-2,6,19-triene synthase); cofactors: Mg2+
   enzyme: geranyl pyrophosphate synthase [Capsicum annuum], encoded by GGPPS (P80042)
   enzyme: dimethylallyltransferase [Homo sapiens], encoded by GGPS1 (O95749)
   enzyme: dimethylallyltranstransferase [Artemisia annua], encoded by FPS1 (CTI12_AA043570)
   enzyme: dimethylallyltranstransferase [Arabidopsis thaliana], encoded by FPS1 (At5g47770)
   enzyme: geranyl diphosphate synthase [Escherichia coli], encoded by ispA (b0421); cofactors: Mg2+; inhibited by iodoacetamide; located in cytosol
   enzyme: geranyl diphosphate synthase [Ips pini], encoded by GPPS (Q58GE8)
   enzyme: geranyl diphosphate synthase [Clarkia breweri], encoded by GPPS.LSU, GPPS.SSU
   enzyme: geranyl diphosphate synthase [Aspergillus stellatus], encoded by Stl-SS
   follows step 7, 8
11. geranyl diphosphate + isopentenyl diphosphate => (2E,6E)-farnesyl diphosphate + diphosphate (EC 2.5.1.10; FPPSYN-RXN)
   enzyme: farnesyl diphosphate synthase, gene not recorded (protein stellata-2,6,19-triene synthase); cofactors: Mg2+
   enzyme: ω,E,E-farnesyl diphosphate synthase [Homo sapiens], encoded by GGPS1 (O95749)
   enzyme: ω,E,E-farnesyl diphosphate synthase [Ginkgo biloba], encoded by FPS (Q5YJK5); located in cytosol
   enzyme: ω,E,E-farnesyl diphosphate synthase [Mycobacterium tuberculosis], encoded by Rv3398c; cofactors: Mg2+
   enzyme: ω,E,E-farnesyl diphosphate synthase [Capsicum annuum], encoded by GGPPS (P80042)
   enzyme: ω,E,E-farnesyl diphosphate synthase [Arabidopsis thaliana], encoded by FPS1 (At5g47770), FPS2 (At4g17190)
   enzyme: ω,E,E-farnesyl diphosphate synthase [Methanothermobacter marburgensis], encoded by idsA (MTBMA_c05390); activated by Mg2+ (allosteric), Mn2+ (allosteric)
   enzyme: farnesyl diphosphate synthase [Escherichia coli], encoded by ispA (b0421); cofactors: Mg2+; inhibited by iodoacetamide; located in cytosol
   enzyme: ω,E,E-farnesyl diphosphate synthase [Homo sapiens], encoded by FDPS (P14324); cofactors: Mg2+
   enzyme: farnesyl pyrophosphate synthase [Hevea brasiliensis], encoded by hbgg (Q94ID7)
   enzyme: farnesyl diphosphate synthase, gene not recorded (protein phomopsene synthase)
   enzyme: ω,E,E-farnesyl diphosphate synthase [Saccharomyces cerevisiae], encoded by FPP1 (YJL167W); located in cytoplasm
   enzyme: farnesyl diphosphate synthase [Solanum lycopersicum], encoded by LeFPS1 (O65004); cofactors: Mg2+
   enzyme: farnesyl diphosphate synthase [Diaporthe amygdali], encoded by PS
   enzyme: farnesyl diphosphate synthase [Aspergillus stellatus], encoded by Stl-SS
   follows step 9, 8
12. 2 (2E,6E)-farnesyl diphosphate => presqualene diphosphate + diphosphate (EC 2.5.1.103; RXN-12263)
   enzyme: farnesyl-diphosphate:farnesyl-diphosphate farnesyltransferase [Panax ginseng], encoded by PSS (O48666)
   enzyme: farnesyl-diphosphate:farnesyl-diphosphate farnesyltransferase [Arabidopsis thaliana], encoded by SQS2 (At4g34650), SQS1 (At4g34640); located in endoplasmic reticulum
   enzyme: squalene synthase [Botryococcus braunii], encoded by SS (Q9SDW9)
   enzyme: presqualene diphosphate synthase [Rhodopseudomonas palustris BisB5], encoded by hpnD (Q133E1)
   enzyme: farnesyl-diphosphate:farnesyl-diphosphate farnesyltransferase [Saccharomyces cerevisiae], encoded by ERG9 (YHR190W)
   enzyme: presqualene diphosphate synthase [Botryococcus braunii], encoded by SSL-1 (G0Y286)
   enzyme: farnesyl-diphosphate:farnesyl-diphosphate farnesyltransferase [Homo sapiens], encoded by FDFT1 (P37268); inhibited by zaragozic acid C (competitive); located in endoplasmic reticulum
13. presqualene diphosphate + NAD(P)H + H+ => squalene + NAD(P)+ + diphosphate (EC 2.5.1.21; RXN66-281)
   enzyme: presqualene diphosphate:farnesyl-diphosphate farnesyltransferase [Arabidopsis thaliana], encoded by SQS1 (At4g34640), SQS2 (At4g34650); located in endoplasmic reticulum
   enzyme: presqualene diphosphate:farnesyl-diphosphate farnesyltransferase [Panax ginseng], encoded by PSS (O48666)
   enzyme: presqualene diphosphate:farnesyl-diphosphate farnesyltransferase [Saccharomyces cerevisiae], encoded by ERG9 (YHR190W)
   enzyme: presqualene diphosphate:farnesyl-diphosphate farnesyltransferase [Homo sapiens], encoded by FDFT1 (P37268); located in endoplasmic reticulum
14. squalene + oxygen + a reduced [NADPH-hemoprotein reductase] => (3S)-2,3-epoxy-2,3-dihydrosqualene + H2O + an oxidized [NADPH-hemoprotein reductase] (EC 1.14.14.17; SQUALENE-MONOOXYGENASE-RXN)
   enzyme: squalene,NADPH:oxygen oxidoreductase (2,3-epoxidizing) [Homo sapiens], encoded by SQLE (Q14534); cofactors: FAD; inhibited by tellurite (noncompetitive), selenite (noncompetitive); located in endoplasmic reticulum
   enzyme: squalene epoxidase [Panax notoginseng], encoded by SE (Q1PID4)
   enzyme: squalene monooxygenase [Methylococcus capsulatus], encoded by MCA2872 (Q603D5)
   enzyme: squalene,NADPH:oxygen oxidoreductase (2,3-epoxidizing) [Saccharomyces cerevisiae], encoded by ERG1 (YGR175C); cofactors: FAD, NADPH; inhibited by terbinafine
   enzyme: squalene monooxygenase [Arabidopsis thaliana], encoded by SQE1 (At1g58440)
   enzyme: squalene,hydrogen-donor:oxygen oxidoreductase (2,3-epoxidizing) [Saccharomyces cerevisiae], encoded by ERG1 (YGR175C); cofactors: FAD, NADPH; inhibited by terbinafine
15. (3S)-2,3-epoxy-2,3-dihydrosqualene => cycloartenol (EC 5.4.99.8; CYCLOARTENOL-SYNTHASE-RXN)
   enzyme: cycloartenol synthase [Avena strigosa], encoded by cs1 (Q941S0)
   enzyme: cycloartenol synthase [Adiantum capillus-veneris], encoded by ACX (A8R7G3)
   enzyme: cycloartenol synthase [Oryza sativa], encoded by LOC_Os02g04710 (Os02g0139700)
   enzyme: cycloartenol synthase [Kandelia candel], encoded by KcCAS (A7BJ36)
   enzyme: cycloartenol synthase [Arabidopsis thaliana], encoded by CAS1 (At2g07050)
   enzyme: cycloartenol synthase [Rhizophora stylosa], encoded by RcCAS (A7BJ35)
   enzyme: cycloartenol synthase [Panax ginseng], encoded by OSCPNX1 (O82139)
16. S-adenosyl-L-methionine + cycloartenol => S-adenosyl-L-homocysteine + cyclolaudenol + H+ (EC 2.1.1.142; 2.1.1.142-RXN)
   enzyme: cycloartenol 24-C-methyltransferase, gene not recorded (protein cycloartenol 24-C-methyltransferase monomer)
   enzyme: cycloartenol 24-C-methyltransferase [Prototheca wickerhamii], encoded by SMT
17. cyclolaudenol + 6 ferrocytochrome b5 + 3 oxygen + 5 H+ => 4β-carboxycyclolaudenol + 6 ferricytochrome b5 + 4 H2O (EC 1.14.18.-; RXN-13879)
   no enzyme is linked to this step in the database
18. 4β-carboxycyclolaudenol + H+ => 4α, 14α-dimethyl ergosta-8,25(27)-dienol + CO2 (EC 4.4.1.-; RXN-20411)
   no enzyme is linked to this step in the database
19. 4α, 14α-dimethyl ergosta-8,25(27)-dienol + 3 oxygen + 3 reduced [NADPH-hemoprotein reductase] => 4α-methyl ergosta-8,14,25(27)-trienol + formate + 3 oxidized [NADPH-hemoprotein reductase] + 4 H2O + H+ (EC 1.14.14.154; RXN-20445)
   enzyme: Lanosterol 14-alpha demethylase CYP51 [Saccharomyces cerevisiae], encoded by ERG11 (YHR007C); located in plasma membrane (sensu Fungi)
   enzyme: Lanosterol 14-alpha demethylase [Homo sapiens], encoded by CYP51A1 (Q16850); located in endoplasmic reticulum
20. 4α-methyl ergosta-8,14,25(27)-trienol + NADPH + H+ => 4α-methyl ergosta-8,25(27)-dienol + NADP+ (EC 1.3.1.70; RXN-20446)
   no enzyme is linked to this step in the database
21. 4α-methyl ergosta-8,25(27)-dienol + 6 ferrocytochrome b5 + 3 oxygen + 5 H+ => 4α-carboxy-ergosta-8,25(27)-dienol + 6 ferricytochrome b5 + 4 H2O (RXN-20414)
   no enzyme is linked to this step in the database
22. 4α-carboxy-ergosta-8,25(27)-dienol + H+ => ergosta-8,25(27)-dienol + CO2 (EC 4.1.1.-; RXN-20412)
   no enzyme is linked to this step in the database
23. ergosta-8,25(27)-dienol => ergosta-7,25(27)-dienol (EC 5.3.3.-; RXN-13881)
   no enzyme is linked to this step in the database
24. ergosta-7,25(27)-dienol + H+ + NADPH => ergost-7-enol + NADP+ (EC 1.3.1.-; RXN-13882)
   no enzyme is linked to this step in the database
25. ergost-7-enol + 2 ferrocytochrome b5 + oxygen + 2 H+ => ergosta-5,7-dienol + 2 ferricytochrome b5 + 2 H2O (EC 1.14.19.20; RXN-13883)
   enzyme: ergost-7-enol C-5 desaturase [Chlamydomonas reinhardtii], encoded by ERG3 (A8JFB0)
26. ergosta-5,7-dienol + NADP+ => ergosterol + NADPH + H+ (EC 1.3.1.-; RXN-13884)
   no enzyme is linked to this step in the database

Genes (66): dxs, CLA1, DRL, DXR, dxr, MEPS, ispD, MCT, YchB, ispE, IspF, ispF, ispG, ispH, IspH, IDI1, IPP2, idi, IDI2, fni, IPP1, idiA, FPP1, FDPS, hbgg, VrtD, GPPS, idsA, GPPS-lsu, GPPS-ssu, GGPPS, GGPS1, FPS1, ispA, GPPS.LSU, GPPS.SSU, Stl-SS, FPS, Rv3398c, FPS2, LeFPS1, PS, PSS, SQS2, SS, hpnD, ERG9, SSL-1, FDFT1, SQS1, SQLE, SE, MCA2872, ERG1, SQE1, cs1, ACX, LOC_Os02g04710, KcCAS, CAS1, RcCAS, OSCPNX1, SMT, ERG11, CYP51A1, ERG3

Identifier: PWY-7156
Synonyms: superpathway of ergosterol biosynthesis II (green algae)
Pathway class: Ergosterol Biosynthesis
Sub-pathways: ergosterol biosynthesis II; methylerythritol phosphate pathway I; trans, trans-farnesyl diphosphate biosynthesis; epoxysqualene biosynthesis
Linked pathways: acetyl-CoA -> pyruvate decarboxylation to acetyl CoA I
Expected taxonomic range: Chlorophyta
Key reactions: farnesyl diphosphate synthase; 1-hydroxy-2-methyl-2-(E)-butenyl 4-diphosphate synthase
